Molecular targets of natural chemopreventive agents
Perspectives for Cancer Prevention With Natural Compounds. A.R.M. Ruhul Amin, et al. J Clin Oncol. 2009 Jun 1;27(16):2712-2725. PMC2690394, F2

Molecular targets of natural chemopreventive agents. The cell signaling pathways activated by natural dietary agents are numerous and different for different agents. Multiple growth factor receptors (epidermal growth factor receptor, insulin-like growth factor 1 receptor, fibroblast growth factor, platelet-derived growth factor receptor) are activated at the cell surface in tumorigenesis. Activation of these receptors activates several downstream signaling pathways. Among these pathways, the Ras-MAPK (such as ERK and JNK) pathways, the JAK-STAT pathways, the PI3K-AKT pathways and the NF-κB pathways are important and are the targets of natural chemopreventive agents. Some natural agents inhibit the receptors at the cell surface either by dephosphorylating them or by inducing their degradation, which ultimately modulate the downstream signaling pathways important for proliferation, angiogenesis, and apoptosis. Inhibition of AKT and ERK signaling by natural agents is quite common, although in many cases this inhibition is the result of growth factor receptor inhibition. Inhibition of NF-κB signaling pathway by interfering with multiple targets of signaling is another common target of natural agents. Many natural compounds generate reactive oxygen species (ROS), which activate p53 family members and induce cell cycle arrest and apoptosis. EGCG, epigallocatechin-3-gallate; ERK, extracellular signal–regulated kinase.

Automatic matches of the figure's words to Homo sapiens gene names (unchecked): GRB2, PTEN, MDM2
